SynGO synapse annotation of Picalm
Organism: Rattus norvegicus
Type: Gene Ontology causal activity model
Rationale: The authors use siRNA to knock down CALM in cultured rat hippocampal neurons. Using synaptobrevin pHlourin they find a defect in internalization of synaptobrevin. However, there is no defect in internalization of vGlut pHlourin. They thus argue that CALM is not involved in synaptic vesicle endocytosis per se but in the sorting of synaptobrevin to synaptic vesicles. 29/5/2017 Pim - From Uniprot: "Assembly protein recruiting clathrin and adapter protein complex 2 (AP2) to cell membranes at sites of coated-pit formation and clathrin-vesicle assembly" PICALM BP is part of the endocytosis process -> "regulates ..." box is not checked. - Synaptobrevin is a marker protein of SV's. Experimental description: From materials and methods, "Primary neuronal cultures were prepared from hippocampi of P1-P3 Wistar rats".

Annotated activities:
1. activity of Picalm [PMID 21808019]
   part of: synaptic vesicle endocytosis (occurs in hippocampal formation) [PMID 21808019]

Gene products: Picalm